Relations of Homo sapiens KHK in Recon X, through Pathway Commons
The pairs below are inferred automatically from reactions and complexes. Any citations are for those, not for the pair itself.

KHK catalyses a step that follows the step catalysed by SLC2A11 [PMID 1634504, 1695905, 1701966, 2182619, 3399500, 8419132 and 9 more]; SLC2A2 [PMID 1634504, 1695905, 1701966, 2182619, 3399500, 8419132 and 9 more]; SLC2A5 [PMID 1550217, 1634504, 1695905, 1701966, 2182619, 3399500 and 12 more]; SLC2A7 [PMID 1634504, 1695905, 1701966, 2182619, 3399500, 8419132 and 9 more]; SLC2A8 [PMID 1634504, 1695905, 1701966, 2182619, 3399500, 8419132 and 9 more]; SLC5A9 [PMID 12748858, 15607332]; SORD [PMID 14965227].
KHK catalyses a step that precedes the step catalysed by ALDOB [PMID 805723, 2649152, 2996495, 5353106, 5777313, 6284103 and 11 more]; ALDOC [PMID 2996495, 4982047, 6284103, 6298387].
KHK controls consumption of D-fructose [PMID 7833921, 12941785]; D-tagatose [PMID 2996495, 6284103, 6298387]; D-xylulose [PMID 2996495, 6284103, 6298387].
KHK controls production of D-Tagatose 1-phosphate [PMID 2996495, 6284103, 6298387]; D-Xylulose 1-phosphate [PMID 2996495, 6284103, 6298387]; keto-D-fructose 1-phosphate.